Thiazolidines
organism not stated, Comparative Toxicogenomics Database, MeSH D053778

Interactions in context:
- Thiazolidines binds to and results in increased activity of PPARG protein (PMID 20540935)
